MNXR203102: reaction in the MetaNetX namespace

Reaction: avenalumate (MNXM119539) + N2 (MNXM51036) + NADP(+) (MNXM5) = 3-diazoavenalumate (MNXM1410610) + H(+) (MNXM1) + NADPH (MNXM738702)
Mass and charge balanced.
Compounds:
- avenalumate (MNXM119539; chebi:231422), C11H9O3, charge -1, SMILES O=C([O-])/C=C/C=C/C1=CC=C(O)C=C1
- N2 (MNXM51036; chebi:17997), N2, charge 0, SMILES N#N
- NADP(+) (MNXM5; chebi:58349), C21H25N7O17P3, charge -3, SMILES NC(=O)C1=CC=C[N+]([C@@H]2O[C@H](COP(=O)([O-])OP(=O)([O-])OC[C@H]3O[C@@H](N4C=NC5=C4N=CN=C5N)[C@H](OP(=O)([O-])[O-])[C@@H]3O)[C@@H](O)[C@H]2O)=C1
- 3-diazoavenalumate (MNXM1410610; chebi:229670), C11H7N2O3, charge -1, SMILES [N-]=[N+]=C1C=C(/C=C/C=C/C(=O)[O-])C=CC1=O
- H(+) (MNXM1; mnx:PROTON), H, charge 1, SMILES [H+]
- NADPH (MNXM738702; chebi:57783), C21H26N7O17P3, charge -4, SMILES NC(=O)C1=CN([C@@H]2O[C@H](COP(=O)([O-])OP(=O)([O-])OC[C@H]3O[C@@H](N4C=NC5=C4N=CN=C5N)[C@H](OP(=O)([O-])[O-])[C@@H]3O)[C@@H](O)[C@H]2O)C=CC1

The same reaction in each source database:
- Rhea 79947: 3-diazoavenalumate + NADPH + H(+) = avenalumate + N2 + NADP(+)
